MNXR155126: Phosphatidatecytidylyl transferase(C18:1,C20:4)

Reaction: CDP diacylglycerol(plasmodium,C18:1,C20:4) + diphosphate = Phosphatidic acid(plasmodium,C18:1,C20:4) + CTP
Not balanced or not checked.
Compounds:
- CDP diacylglycerol(plasmodium,C18:1,C20:4) (MNXM1092679; biggM:cdpdag_pf_18_1_20_4)
- diphosphate (MNXM11; chebi:33019), HO7P2, charge -3, SMILES [H]OP(=O)([O-])OP(=O)([O-])[O-]
- Phosphatidic acid(plasmodium,C18:1,C20:4) (MNXM1093605; biggM:pa_pf_18_1_20_4)
- CTP (MNXM1103718; chebi:37563), C9H12N3O14P3, charge -4, SMILES NC1=NC(=O)N([C@@H]2O[C@H](COP(=O)([O-])OP(=O)([O-])OP(=O)([O-])[O-])[C@@H](O)[C@H]2O)C=C1

The same reaction in each source database:
- BiGG CDS_18_1_20_5 (Phosphatidatecytidylyl transferase(C18:1,C20:4)): Diphosphate + CDP diacylglycerol(plasmodium,C18:1,C20:4) = CTP C9H12N3O14P3 + H+ + Phosphatidic acid(plasmodium,C18:1,C20:4)
